Pathway: N(7)-methylguanine-tRNA biosynthesis
Organism: Rhodospirillum rubrum (strain ATCC 11170 / ATH 1.1.1 / DSM 467 / LMG 4362 / NCIMB 8255 / S1)

Class: tRNA modification

Member: tRNA (guanine-N(7)-)-methyltransferase, gene trmB (Rru_A3777), UniProt Q2RMS4, EC 2.1.1.33
  guanosine(46) in tRNA + S-adenosyl-L-methionine = N(7)-methylguanosine(46) in tRNA + S-adenosyl-L-homocysteine [RHEA:42708]
  Function: Catalyzes the formation of N(7)-methylguanine at position 46 (m7G46) in tRNA.
  Evidence for the pathway: by sequence model
